Alpha-ketoglutarate suppresses the NFKB-mediated inflammatory pathway and enhances the PXR-regulated detoxification pathway
Alpha-ketoglutarate suppresses the NF-κB-mediated inflammatory pathway and enhances the PXR-regulated detoxification pathway. Liuqin He, et al. Oncotarget. 2017 Nov 28;8(61):102974-102988. PMC5732704, F8

LPS triggers the activation of NF-κB-mediated inflammatory pathway and promotes the secretion of inflammatory cytokines. AKG supplementation facilitates intracellular AKG metabolism with concomitant absorption and transport of intestinal nutrient, which co-administrate to enhance the expression of ODGH in the TCA cycle and generate large amounts of ATP for maintaining gut homeostasis. Thus AKG could reverse the adverse effects induced by LPS and inhibit the NF-κB-mediated inflammatory pathway activity, which then would directly or indirectly enhance PXR signal, although AKG is not a known PXR ligand. One potential mechanism for the up-regulation of the PXR-regulated detoxification pathway is through the down-regulation of NF-κB pathway by AKG interaction which in turn de-represses the PXR-associated gene and protein expression, thereby improving intestinal immunity. ER: endoplasmic reticulum.
